Reactions and enzymes of one metabolic pathway
- heme ligase (EC 4.99.1.8): 2 ferriprotoporphyrin IX = beta-hematin
   note: natural substrates
   ids: MetaCyc RXN-10785; BRENDA BR49097
- plasmepsin I (EC 3.4.23.38): H2O + hemoglobin = globin fragment + ferriheme b
   note: natural substrates, protein
   ids: MetaCyc 3.4.23.38-RXN
- plasmepsin II (EC 3.4.23.39): hemoglobin + H2O = globin fragment + ferriheme b
   note: natural substrates, protein
   ids: MetaCyc 3.4.23.39-RXN
- no enzyme assigned: beta-hematin = hemozoin
   note: natural substrates
   ids: MetaCyc RXN-11198
- no enzyme assigned: globin fragment + H2O = large peptide (>20 AA)
   note: natural substrates, generic, protein
   ids: MetaCyc RXN-11197
- no enzyme assigned: large peptide (>20 AA) + H2O = small peptide
   note: natural substrates, generic
   ids: MetaCyc RXN-11199
-  (EC 3.4.11): small peptide + H2O = dipeptide
   note: natural substrates, generic
   ids: MetaCyc RXN-11200
Gene names in square brackets are Swiss-Prot proteins with that EC number.

Pathway: hemoglobin degradation (MetaCyc pathway; reactions matched in BKMS-react)